Drug: Empagliflozin and linagliptin
KEGG drug D10588
Also called: Glyxambi (TN)

Properties
- Component: Empagliflozin, Linagliptin

Efficacy
- Antidiabetic

Diseases
- Type 2 diabetes mellitus

Metabolism
- Transporter: ABCB1, ABCG2

Class
- Antidiabetic agent
- DG02044  Hypoglycemic agent
- DG03035  Combination of DPP-4 inhibitor and SGLT2 inhibitor
- Transporter substrate
- DG01665  ABCB1 substrate
- DG01913  ABCG2 substrate

Classification
- Anatomical Therapeutic Chemical (ATC) classification > A ALIMENTARY TRACT AND METABOLISM > A10 DRUGS USED IN DIABETES > A10B BLOOD GLUCOSE LOWERING DRUGS, EXCL. INSULINS > A10BD Combinations of oral blood glucose lowering drugs > A10BD19 Linagliptin and empagliflozin
- USP drug classification > Blood Glucose Regulators > Antidiabetic Combinations > Empagliflozin/ Linagliptin
- Therapeutic category of drugs in Japan > 3  Agents affecting metabolism > 39  Other agents affecting metabolism > 396  Antidiabetic agents > 3969  Others
- Drug groups > Antidiabetic agent > DG02044  Hypoglycemic agent > DG03035  Combination of DPP-4 inhibitor and SGLT2 inhibitor
- Drug groups > Transporter substrate > DG01665  ABCB1 substrate
- Drug groups > Transporter substrate > DG01913  ABCG2 substrate
- Drug classes > Antidiabetic agent > DG02044  Hypoglycemic agent
- New drug approvals in Europe [br08329.html] > European public assessment reports (EPAR) authorised medicine
- Drug metabolizing enzymes and transporters [br08309.html] > Drug transporters

Comment
- Empagliflozin is a substrate for P-glycoprotein (P-gp) and breast cancer resistance protein (BCRP).
- Therapeutic category: 3969
- ATC code: A10BD19
- Product: D10588<JP/US>

Cross-references
- PubChem: 254741550
